Type: protein
Organism: Homo sapiens

Targets:
[this protein] up-regulates the activity of CASP2 by dephosphorylation at Ser164. PMID 19531356
[this protein] up-regulates CDK9 by dephosphorylation at Thr186, Ser175. PMID 21533037
[this protein] up-regulates the activity of DDX58 by dephosphorylation at Ser8. PMID 23499489
[this protein] up-regulates the activity of EIF2S1 by dephosphorylation. PMID 27629041
[this protein] up-regulates the activity of IFIH1 by dephosphorylation at Ser88. PMID 25865883, PMID 23499489
[this protein] up-regulates IKZF1 by dephosphorylation. PMID 21750978
[this protein] stabilizes MDM2 by dephosphorylation at Ser370. PMID 23277204
[this protein] up-regulates the activity of NOS3 by dephosphorylation at Thr495. PMID 19036824
[this protein] down-regulates the activity of AKT (protein family) by dephosphorylation at Ser473. PMID 14633703
[this protein] down-regulates the activity of AKT1 by dephosphorylation at Ser473. PMID 14633703
[this protein] down-regulates the activity of AXIN1 by dephosphorylation at Ser75, Ser77, Ser469, Ser217. PMID 17318175
[this protein] down-regulates TGFBR1 by dephosphorylation. PMID 14718519
[this protein] down-regulates the activity of TP53 by dephosphorylation at Ser37, Ser15. PMID 16501611
[this protein] acts, with unknown effect, on AHCYL1 by dephosphorylation at Ser68. PMID 17635105

Regulator: PPP1CC
Identifier: P36873
Protein name: Serine/threonine-protein phosphatase PP1-gamma catalytic subunit